Pathway figure: Proposed ternatin biosynthetic pathway
Paper: Butterfly Pea (Clitoria ternatea), a Cyclotide-Bearing Plant With Applications in Agriculture and Medicine. Georgianna K. Oguis, et al. Front Plant Sci. 2019;10:645. PMC6546959, FIGURE 4
Automatic matches of the figure's words to Homo sapiens gene names (unchecked): GC, GCG, C3, C2, C5

Caption: Proposed ternatin biosynthetic pathway. Adapted from . Beginning with ternatin C5 (PubChem CID 10843319), ternatin A1 (PubChem CID 16173494) can be produced through the addition of four p-coumaroyl (C) and four glucosyl moieties (G) at the 3′ sidechain (in blue) and 5′ sidechain (in orange). The other ternatins are products of the intermediate steps.
